Organism: Mycolicibacterium gilvum (strain PYR-GCK) (Mycobacterium gilvum (strain PYR-GCK))

Sub-pathway: 7,8-dihydroneopterin triphosphate from GTP
Step 1 of 1: GTP cyclohydrolase 1, gene folE (Mflv_1417), UniProt A4T5P2, EC 3.5.4.16
  GTP + H2O = 7,8-dihydroneopterin 3'-triphosphate + formate + H(+) [RHEA:17473]
  Evidence for the pathway: by sequence model

Pathway: 7,8-dihydroneopterin triphosphate biosynthesis (cofactor biosynthesis) in Mycolicibacterium gilvum (strain PYR-GCK) (Mycobacterium gilvum (strain PYR-GCK)).
